Endosperm morphogenesis

Organism: Oryza sativa
Source: Plant Reactome R-OSA-9623903; GO: endosperm development (GO:0009960)

Parent pathway: Seed development
Contains the pathways:
- Maternal tissue PCD
- Cell cycle regulation
- Aleurone layer formation

Participating genes (sub-pathways included) (21): ADL1, CR4, CYCB1-1, DOF3, KRP1, KRP3, LOC4327547, LOC4328443, LOC4330517, LOC4330816, LOC4331448, LOC4333525, LOC4338629, LOC4350915, LOC9268881, MADS29, Os02g0715000, Os03g0123300, Os05g0380300, Os06g0287700, RISBZ1